# uncharacterized protein
KEGG ortholog K06954

[Functional classification]
- KEGG Orthology (KO) > Not Included in Pathway or Brite > Poorly characterized > Function unknown

[Genes in model organisms]
- Mycobacterium tuberculosis H37Rv: Rv0449c

[Cross-references]
- COG: COG2907
